CMP-3-deoxy-D-manno-octulosonate biosynthesis in Teredinibacter turnerae (strain ATCC 39867 / T7901)

Class: Nucleotide-sugar biosynthesis

Sub-pathway: CMP-3-deoxy-D-manno-octulosonate from 3-deoxy-D-manno-octulosonate and CTP
Step 1 of 1: 3-deoxy-manno-octulosonate cytidylyltransferase, gene kdsB (TERTU_2463), UniProt C5BL28, EC 2.7.7.38
  3-deoxy-alpha-D-manno-oct-2-ulosonate + CTP = CMP-3-deoxy-beta-D-manno-octulosonate + diphosphate [RHEA:23448]
  Location: Cytoplasm
  Evidence for the pathway: by sequence model
